Hck: innate immunity interactions
Curated in InnateDB. Organism: Mus musculus.

- Complex of 4 interactors (physical association). anti bait coimmunoprecipitation, eosinophil, spleen, PMID 18316626
- Csf3r interacts with Hck (physical association). anti bait coimmunoprecipitation, myeloid progenitor cell, leukemia cell line, PMID 9790917
- Phosphorylation of Hck by Hck (phosphorylation reaction; Hck as enzyme, Hck as enzyme target). in-gel kinase assay, neutrophil, bone marrow, PMID 15067085